ATF7IP
Organism: Homo sapiens
Identifier: Q6VMQ6
Protein name: Activating transcription factor 7-interacting protein 1

Regulation collected from pathway and interaction resources:
ATM (Serine-protein kinase ATM) acts on ATF7IP [SPIKE; PMID 17525332]
FLT4 (Vascular endothelial growth factor receptor 3) acts on ATF7IP [HPRD, PhosphoPoint; PMID 15231748]
NPR1 (Atrial natriuretic peptide receptor 1) acts on ATF7IP [HPRD, PhosphoPoint, SPIKE; PMID 15231748]
Signalling regulators without a cited paper, each activates ATF7IP: JUN, NFKB1 [KEGG]
FOXP3 (Forkhead box protein P3) regulates transcription of ATF7IP [HTRIdb; PMID 20554955]
Transcription factors without a cited paper, each regulates transcription of ATF7IP: FOS [KEGG, PAZAR, DoRothEA confidence D]
Binding partners, no direction known: ACTB [HPRD, SPIKE; PMID 15231748]; ACTG1 [HPRD, SPIKE; PMID 15231748]; CADM1 [HPRD, SPIKE; PMID 15231748]; CEBPB [KEGG]; CEP250 [HPRD, SPIKE; PMID 15231748]; COL4A2 [HPRD, SPIKE; PMID 15231748]; CREB1 [SPIKE; PMID 20936779]; CSPG4 [HPRD, SPIKE; PMID 15231748]; DISC1 [HPRD, SPIKE; PMID 12812986, 17145710]; DMTF1 [HPRD, SPIKE; PMID 15231748]; EPG5 [HPRD, SPIKE; PMID 15231748]; FLNB [HPRD, SPIKE; PMID 15231748]; GMEB1 [HPRD, SPIKE; PMID 15231748]; HEYL [HPRD, SPIKE; PMID 15231748]; HLA-B [HPRD, SPIKE; PMID 15231748]; HSPG2 [HPRD, SPIKE; PMID 15231748, 16713569]; JUN [KEGG]; KIF13A [HPRD, SPIKE; PMID 15231748]; LAMA4 [HPRD, SPIKE; PMID 15231748]; LAMA5 [HPRD, SPIKE; PMID 15231748]; LAMC1 [HPRD, SPIKE; PMID 15231748]; LUC7L2 [HPRD, SPIKE; PMID 15231748]; MACF1 [HPRD, SPIKE; PMID 15231748]; MACF1 [HPRD, SPIKE; PMID 15231748]; MBD1 [BioGRID, HINT, HPRD, Lit-BM-17, SPIKE; PMID 16757475, 12665582, 15691849, 16713569]; MCAM [HPRD, SPIKE; PMID 15231748]; MED4 [HPRD, SPIKE; PMID 15231748]; MRI1 [HPRD, SPIKE; PMID 15231748]; NFKB1 [KEGG]; NOMO1 [HPRD, SPIKE; PMID 15231748]
Binding partners, no direction known: PAPPA [HPRD, SPIKE; PMID 15231748]; PAPPA2 [HPRD, SPIKE; PMID 15231748]; PCDH1 [HPRD, SPIKE; PMID 15231748]; PEX6 [HPRD, SPIKE; PMID 15231748]; PIAS3 [HPRD, SPIKE; PMID 15231748]; PKD1 [HPRD, SPIKE; PMID 15231748]; PLEKHB2 [HPRD, SPIKE; PMID 15231748]; PRSS8 [HPRD, SPIKE; PMID 15231748]; PSG3 [HPRD, SPIKE; PMID 15231748]; RPS3A [HPRD, SPIKE; PMID 15231748]; RRBP1 [HPRD, SPIKE; PMID 15231748]; SENP3 [HPRD, SPIKE; PMID 15231748]; SETDB1 [BioGRID, HINT, HPRD; PMID 27732843, 14536086, 15691849, 33961781]; SLC12A4 [HPRD, SPIKE; PMID 15231748]; SMAD4 [HPRD, Lit-BM-17, SPIKE; PMID 15231748, 21988832]; SP1 [HINT, HPRD; PMID 10976766, 15691849, 16314315, 19106100]; SPTBN1 [HPRD, SPIKE; PMID 15231748]; SREBF2 [SPIKE; PMID 20936779]; STBD1 [HPRD, SPIKE; PMID 15231748]; SUMO2 [HINT, LMPID; PMID 18842587, 19394292, 32786267, 16524884]; SUSD1 [HPRD, SPIKE; PMID 15231748]; TRIP12 [HPRD, SPIKE; PMID 15231748]; TTC3 [HPRD, SPIKE; PMID 15231748]; UBE2I [SPIKE; PMID 20936779]; ZBTB6 [HPRD, SPIKE; PMID 15231748]; ZNF350 [HPRD, SPIKE; PMID 15231748]; ZNF518A [HPRD, SPIKE; PMID 15231748]

Intercellular roles and location: intracellular